Stargazin-Glu2A-mu2 complex
Homo sapiens, CORUM

Synonyms: CACNG2-GRIA2-AP2M1 complex
Functions: regulation of AMPA receptor activity
Purification: coimmunoprecipitation
Reference: PMID 24217640

Subunits (3):
- AP2M1 (adaptor related protein complex 2 subunit mu 1): AP-2 complex subunit mu
- CACNG2 (calcium voltage-gated channel auxiliary subunit gamma 2): Voltage-dependent calcium channel gamma-2 subunit
- GRIA2 (glutamate ionotropic receptor AMPA type subunit 2): Glutamate receptor 2
